EC 1 (BRENDA)
KEGG pathways: Biosynthesis of secondary metabolites; Microbial metabolism in diverse environments; Nitrotoluene degradation; Porphyrin metabolism
MetaCyc pathways: 6-methoxypodophyllotoxin biosynthesis; hypoglycin biosynthesis; puromycin biosynthesis; salicin biosynthesis; sesamin biosynthesis; sesaminol glucoside biosynthesis; sorgoleone biosynthesis; superpathway of scopolin and esculin biosynthesis